Pathway figure: Possible cross-talk between Nod2, TCR, Cd28, TLR and TNFR family members in regulating NFKB
Paper: T cells need Nod too?. Shahram Salek-Ardakani, et al. Nat Immunol. ;10(12):1231-1233. PMC2790273, F1
Automatic matches of the figure's words to Homo sapiens gene names (unchecked): CD28, TRAF2, MYD88, TRAF6, TRAF3, MALT1, NOD2, TAB1, TAB3, TAB2, RELB, 108348016, RELA

Caption: Possible cross-talk between Nod2, TCR, Cd28, TLR and TNFR family members in regulating NF-κB. In non-T cells, muramyl dipeptide (MDP) can initiate a signaling cascade that requires Nod2 and RIP2, and results in nuclear accumulation of p50 and RelA as a result of Tab-TAK1-mediated activation of the IKKα-IKKβ-IKKγ complex and subsequent degradation of IκB. This pathway is also activated by TLR and IL-1R family members through MyD88, TRAF6 and RIP2, and by TNFR family members through TRAF2 and RIP1. whereas TLR, IL-1R and TNFR members can promote p50-RelA activation in T cells, it is not clear whether MDP, through Nod2, can also affect this pathway in T cells or whether T cells can take up MDP through specific transporters or phagocytosis. Shaw et al. propose that Nod2, independent of MDP recognition, influences T cell activity by binding NIK and c-Rel and by promoting c-Rel nuclear accumulation (left). whether c-Rel is activated as a homodimer or as a heterodimer with p50 was not investigated. It is unclear whether this putative NIK–c-Rel–Nod2 complex is downstream of the TCR, CD28, cytokine receptors or other receptors, and whether it is associated with other molecules. Cooperation between the TCR and CD28 in T cells can also promote p50-RelA nuclear translocation through PKCθ-Carma1-Bcl10-Malt1. TCR, CD28, TNFRs and TLRs can also trigger nuclear translocation of c-Rel (in the form of c-Rel–c-Rel or p50–c-Rel dimers) by targeting IκB. TNFR family members, by recruiting TRAF3 and thus inhibiting TRAF3-mediated degradation of NIK, can also activate the IKKα-dependent noncanonical NF-κB pathway leading to p52-RelB nuclear translocation. This may also promote cross-talk with Nod2 by stabilizing and freeing NIK to allow formation of the NIK–c-Rel–Nod2 complex.
